Pathway figure: Signaling pathways activated by PGE2 stimulation of the human EP2 and EP4 prostanoid receptors
Paper: The Multiple Faces of Prostaglandin E2 G-Protein Coupled Receptor Signaling during the Dendritic Cell Life Cycle. Sandra De Keijzer, et al. Int J Mol Sci. 2013 Apr;14(4):6542-6555. PMC3645653, Figure 1

Caption: Signaling pathways activated by PGE2 stimulation of the human EP2 and EP4 prostanoid receptors. Phosphorylation of GSK-3α via either PKA or PI3K signaling pathway inhibits the kinase activity of GSK-3α. Inhibition of GSK-3α stabilizes β-catenin that results in a decrease in its degradation and promotes β-catenin nuclear translocation and transcriptional activity of Tcf/Lef-regulated genes. Activation of either PKA or PI3K signaling pathway leads to phosphorylation of the transcription factor CREB regulating cAMP responsive gene expression. Activation of the PI3K/ERK pathway induces functional expression of EGR-1, known to regulate PGE2 synthase. In addition, PI3K signaling pathway inhibits the activity of PKA.
